# Slc6a13+Gad2
Organism: Mus musculus

Receptors in cell-cell communication lists:
- Gabbr1 (Gamma-aminobutyric acid type B receptor subunit 1): listed by CellChatDB v2; GABA-B signalling; non-protein signaling; PMID 32871173, 30541966
- Gabbr2 (Gamma-aminobutyric acid type B receptor subunit 2): listed by CellChatDB v2; GABA-B signalling; non-protein signaling; PMID 32871173, 30541966
- Gabra1+Gabrb2: listed by CellChatDB v2; GABA-A signalling; non-protein signaling; PMID 34417930, 23038269
- Gabra1+Gabrb2+Gabrd: listed by CellChatDB v2; GABA-A signalling; non-protein signaling; PMID 34417930, 23038269
- Gabra1+Gabrb2+Gabrg2: listed by CellChatDB v2; GABA-A signalling; non-protein signaling; PMID 34417930, 23038269
- Gabra1+Gabrb3: listed by CellChatDB v2; GABA-A signalling; non-protein signaling; PMID 34417930, 23038269
- Gabra1+Gabrb3+Gabrg2: listed by CellChatDB v2; GABA-A signalling; non-protein signaling; PMID 34417930, 23038269
- Gabra2+Gabrb3+Gabrg2: listed by CellChatDB v2; GABA-A signalling; non-protein signaling; PMID 34417930, 23038269
- Gabra3+Gabrb3+Gabre: listed by CellChatDB v2; GABA-A signalling; non-protein signaling; PMID 34417930, 23038269
- Gabra3+Gabrb3+Gabrg2: listed by CellChatDB v2; GABA-A signalling; non-protein signaling; PMID 34417930, 23038269
- Gabra3+Gabrb3+Gabrq: listed by CellChatDB v2; GABA-A signalling; non-protein signaling; PMID 34417930, 23038269
- Gabra4+Gabrb2+Gabrd: listed by CellChatDB v2; GABA-A signalling; non-protein signaling; PMID 34417930, 23038269
- Gabra4+Gabrb3+Gabrd: listed by CellChatDB v2; GABA-A signalling; non-protein signaling; PMID 34417930, 23038269
- Gabra4+Gabrb3+Gabrg2: listed by CellChatDB v2; GABA-A signalling; non-protein signaling; PMID 34417930, 23038269
- Gabra5+Gabrb3+Gabrg2: listed by CellChatDB v2; GABA-A signalling; non-protein signaling; PMID 34417930, 23038269
- Gabra6+Gabrb3+Gabrd: listed by CellChatDB v2; GABA-A signalling; non-protein signaling; PMID 34417930, 23038269
- Gabra6+Gabrb3+Gabrg2: listed by CellChatDB v2; GABA-A signalling; non-protein signaling; PMID 34417930, 23038269